SKAP2 (src kinase associated phosphoprotein 2)
Signalling relations curated in SPIKE. Organism: Homo sapiens.

Interacts with: FYB1 [PMID 9755858]; FYN (IP) [PMID 16713569]; HCK (IP) [PMID 16189514]